D-arabitol degradation

2 reactions in ModelSEED biochemistry, ordered through shared intermediates.

1. D-arabinitol:NAD 4-oxidoreductase (rxn03883): NAD + D-Lyxitol <=> NADH + H+ + D-Lyxulose. EC 1.1.1.11; dG'0 3.5 +/- 1.1 kcal/mol (openTECR)
2. ATP:D-xylulose 5-phosphotransferase (rxn01199): ATP + D-Lyxulose <=> ADP + H+ + D-Xylulose5-phosphate. EC 2.7.1.17; dG'0 -5.0 +/- 0.7 kcal/mol (eQuilibrator)

Classes: Sugar Alcohol Degradation; Sugar Degradation; Sugar Derivative Degradation; Carbohydrate Degradation; Secondary Metabolite Degradation; Degradation/Utilization/Assimilation

Contained in: superpathway of pentose and pentitol degradation